MNXR151329: RXN-8252.c

Reaction: CO2 + 1-methylpyrrolinium = hygrine
Not balanced or not checked.

The same reaction in each source database:
- ModelSEED rxn11675 (RXN-8252.c): CO2 + 1-Methylpyrrolinium = Hygrine
